Pathway figure: Assembling Disease Networks From Causal Interaction Resources
Paper: Assembling Disease Networks From Causal Interaction Resources. Gianni Cesareni, et al. Front Genet. 2021;12:694468. PMC8226215, F2

Caption: Classification of causality resources. Resources can be grouped according to the model adopted to represent causality in AF or PD (see ) and according to the organization of the information in “interaction databases” or “pathway databases.” In interaction databases relationships are annotated separately and not necessarily in the context of higher-level organizational structures, such as pathways. In “pathway databases” interactions are exclusively shown in the context of the pathway they participate in.
